EC 3.5.2.2: dihydropyrimidinase (BRENDA) (part 3 of 6)
Reaction: 5,6-dihydrouracil + H2O = 3-ureidopropanoate

May, O.; Siemann, M.; Pietzsch, M.; Kiess, M.; Mattes, R.; Syldatk, C. Substrate-dependent enantioselectivity of a novel hydantoinase from Arthrobacter aurescens DSM 3745: Purification and characterization as new member of cyclic amidases (1998), J. Biotechnol., 61, 1-13.
Organisms: Agrobacterium tumefaciens, Brevibacillus brevis, Flavobacterium sp., Geobacillus stearothermophilus, Geobacillus stearothermophilus JC2310, Pseudomonas putida, Pseudomonas stutzeri, Rattus norvegicus, Arthrobacter sp., Arthrobacter sp. DSM 3747, Bos taurus, Paenarthrobacter aurescens
Protein: DSM3747 [Arthrobacter sp., Arthrobacter sp. DSM 3747]; calf; bovine [Bos taurus]; DSM 3745 [Paenarthrobacter aurescens]
Natural substrates and products: 5,6-dihydrouracil + H2O -> 3-ureidopropionate [Bos taurus, Geobacillus stearothermophilus, Pseudomonas putida, Agrobacterium tumefaciens, Paenarthrobacter aurescens, Geobacillus stearothermophilus JC2310]; dihydrothymidine + H2O -> ? [Paenarthrobacter aurescens]; hydantoin + H2O -> N-carbamoyl glycine [Brevibacillus brevis, Rattus norvegicus, Bos taurus, Geobacillus stearothermophilus, Pseudomonas putida, Pseudomonas stutzeri, Arthrobacter sp., Agrobacterium tumefaciens, Flavobacterium sp., Geobacillus stearothermophilus JC2310, Arthrobacter sp. DSM 3747]
Substrates and products: DL-5-(2-methylthioethyl)-hydantoin + H2O -> N-carbamoyl-D-methionine [Bos taurus, Pseudomonas putida, Paenarthrobacter aurescens]; DL-5-indolylmethylhydantoin + H2O -> L-tryptophan [Flavobacterium sp.]; DL-5-indolylmethylhydantoin + H2O -> L-tryptophan (strictly L-selective for the cleavage) [Paenarthrobacter aurescens]; DL-5-phenylhydantoin + H2O -> N-carbamoyl-D-phenylglycine [Rattus norvegicus, Bos taurus, Geobacillus stearothermophilus, Pseudomonas putida, Flavobacterium sp., Paenarthrobacter aurescens, Geobacillus stearothermophilus JC2310]; DL-fluorobromylhydantoin + H2O -> ? [Paenarthrobacter aurescens]; DL-methylthioethylhydantoin + H2O -> ? (D-selective for the hydrolysis) [Paenarthrobacter aurescens]; hydantoin + H2O -> hydantoic acid [Bos taurus, Geobacillus stearothermophilus, Pseudomonas stutzeri, Geobacillus stearothermophilus JC2310]; hydantoin, urea, allantoin and dihydroorotate are no substrates [Paenarthrobacter aurescens]
KM: 28 mM for DL-5-(2-methylthioethyl)-hydantoin [Bos taurus, Pseudomonas putida]
Specific activity: 0.1 µmol/min/mg (10 mM dihydrouracil as substrate) [Paenarthrobacter aurescens]; 0.3 µmol/min/mg (DL-phenylhydantoin, 50 mM) [Paenarthrobacter aurescens]; 0.4 µmol/min/mg (10 mM dihydrothymine as substrate) [Paenarthrobacter aurescens]; 0.6 µmol/min/mg (DL-methylhydantoin, 57 mM) [Paenarthrobacter aurescens]; 1.5 µmol/min/mg (L-methylthioethylhydantoin, 2 mM) [Paenarthrobacter aurescens]; 5.4 µmol/min/mg (D-methylthioethylhydantoin, 2 mM) [Paenarthrobacter aurescens]; 12 µmol/min/mg (L-methylthioethylhydantoin, 20 mM) [Paenarthrobacter aurescens]; 13 µmol/min/mg (DL-5-indolylmethylhydantoin as substrate) [Paenarthrobacter aurescens]; 30 µmol/min/mg (DL-methylthioethylhydantoin, 40 mM) [Paenarthrobacter aurescens]; 37 µmol/min/mg (D-methylthioethylhydantoin, 20 mM) [Paenarthrobacter aurescens]; 70 µmol/min/mg (L-5-indolylmethylhydantoin as substrate) [Paenarthrobacter aurescens]; 72 µmol/min/mg [Paenarthrobacter aurescens]; 76.6 µmol/min/mg (DL-fluorobromylhydantoin as substrate) [Paenarthrobacter aurescens]
Source tissue: liver [Rattus norvegicus, Bos taurus]
Subunits: tetramer [Rattus norvegicus, Bos taurus, Geobacillus stearothermophilus, Arthrobacter sp.]; tetramer (4 * 49670) [Paenarthrobacter aurescens]
Molecular weight: 49670 Da (4 * 49670) [Paenarthrobacter aurescens]; 49680 Da (MALDI-MS studies, single charged monomer) [Paenarthrobacter aurescens]; 53000 Da (SDS-PAGE) [Paenarthrobacter aurescens]; 200000 Da [Geobacillus stearothermophilus]; 200000 Da (native enzyme) [Paenarthrobacter aurescens]
Cloning: D-hydantoinase gene cloned, sequenced and expressed in Escherichia coli [Pseudomonas putida]
Application: synthesis [Agrobacterium tumefaciens]; synthesis (production of enantiomeric pure nonproteinogenic amino acids, currently under investigation in bioprocess scale for industrial application) [Paenarthrobacter aurescens]; synthesis (commercial production of optically pure amino acids for synthesis of antibiotics, pharmaceuticals, artificial sweeteners and biologically active peptides, food ingredients, pyrethroids, pesticides, antimicrobial and antiviral agents and other agrochemicals) [Geobacillus stearothermophilus]

Joo-Ho, P.; Geun-Joong, K.; Seun-Goo, L.; Dong-Cheol, L.; Hak-Sung, K. Purification and characterization of thermostable D-hydantoinase from Bacillus thermocatenulatus GH-2 (1999), Appl. Biochem. Biotechnol., 81, 53-64.
Organisms: Agrobacterium sp., Geobacillus stearothermophilus SD-1, Geobacillus thermocatenulatus, Geobacillus thermocatenulatus GH-2, Pseudomonas sp., Geobacillus stearothermophilus
Protein: strains NS1122A and LU1220 [Geobacillus stearothermophilus]
Natural substrates and products: hydantoin + H2O -> N-carbamoyl glycine [Geobacillus stearothermophilus, Pseudomonas sp., Agrobacterium sp., Geobacillus thermocatenulatus, Geobacillus stearothermophilus SD-1]
Substrates and products: 5,6-dihydrouracil + H2O -> 3-ureidopropionate [Geobacillus stearothermophilus, Agrobacterium sp., Geobacillus thermocatenulatus, Geobacillus stearothermophilus SD-1, Geobacillus thermocatenulatus GH-2]; DL-5-(2-methylthioethyl)-hydantoin + H2O -> N-carbamoyl-D-methionine [Agrobacterium sp.]; DL-5-(p-hydroxyphenyl)hydantoin + H2O -> N-carbamoyl-p-hydroxyphenylglycine [Geobacillus stearothermophilus, Agrobacterium sp., Geobacillus thermocatenulatus, Geobacillus stearothermophilus SD-1, Geobacillus thermocatenulatus GH-2]; DL-5-isobutyl-hydantoin + H2O -> ? [Agrobacterium sp.]; DL-5-isopropylhydantoin + H2O -> N-carbamoyl-D-valine [Agrobacterium sp., Geobacillus thermocatenulatus, Geobacillus thermocatenulatus GH-2]; DL-5-phenylhydantoin + H2O -> N-carbamoyl-D-phenylglycine [Geobacillus stearothermophilus, Geobacillus thermocatenulatus, Geobacillus stearothermophilus SD-1, Geobacillus thermocatenulatus GH-2]; hydantoin + H2O -> hydantoic acid [Geobacillus stearothermophilus, Geobacillus thermocatenulatus, Geobacillus stearothermophilus SD-1, Geobacillus thermocatenulatus GH-2]
Metals and ions: Co2+ [Geobacillus stearothermophilus, Geobacillus thermocatenulatus]; Fe2+ [Geobacillus thermocatenulatus]; Mn2+ [Geobacillus stearothermophilus, Geobacillus thermocatenulatus]
Activators (+): Uracil (induces biosynthesis of enzyme) [Geobacillus thermocatenulatus]
KM: 30.7 mM for p-hydroxyphenylhydantoin [Geobacillus thermocatenulatus]; 47.2 mM for p-hydroxyphenylhydantoin [Geobacillus stearothermophilus]
Specific activity: 10.9 µmol/min/mg (isopropylhydantoin as substrate) [Geobacillus thermocatenulatus]; 27.5 µmol/min/mg (dihydrouracil as substrate) [Geobacillus thermocatenulatus]; 91.6 µmol/min/mg (hydroxyphenylhydantoin as substrate) [Geobacillus thermocatenulatus]; 101.5 µmol/min/mg (hydantoin as substrate) [Geobacillus thermocatenulatus]; 236.9 µmol/min/mg (phenylhydantoin as substrate) [Geobacillus thermocatenulatus]; 461 µmol/min/mg [Geobacillus thermocatenulatus]
Subunits: tetramer [Geobacillus stearothermophilus]; tetramer (4 * 56000, SDS-PAGE) [Geobacillus thermocatenulatus]
Molecular weight: 56000 Da (4 * 56000, SDS-PAGE) [Geobacillus thermocatenulatus]; 120000 Da (strain SD-1) [Geobacillus stearothermophilus]; 200000 Da (strain NS1122A) [Geobacillus stearothermophilus]; 230000 Da (gel filtration) [Geobacillus thermocatenulatus]
pH optimum: 7.5 [Geobacillus thermocatenulatus]
Temperature optimum: 65 °C [Geobacillus stearothermophilus, Geobacillus thermocatenulatus]
Temperature range: 30-80 °C [Geobacillus thermocatenulatus]
pH stability: 6-9.5 [Geobacillus thermocatenulatus]
Thermal stability: 80 °C [Geobacillus stearothermophilus]; 80 °C (half-life about 45 min, stable up to 75°C) [Geobacillus thermocatenulatus]
Application: synthesis (commercial production of optically pure amino acids for synthesis of antibiotics, pharmaceuticals, artificial sweeteners and biologically active peptides, food ingredients, pyrethroids, pesticides, antimicrobial and antiviral agents and other agrochemicals) [Geobacillus stearothermophilus, Geobacillus thermocatenulatus]; synthesis (thermostable enzyme with great biotechnological potential) [Geobacillus thermocatenulatus]

Sharma, R.; Vohra, R.M. A thermostable D-hydantoinase isolated from a mesophilic Bacillus sp. AR9 (1997), Biochem. Biophys. Res. Commun., 234, 485-488.
Organisms: Agrobacterium sp., Agrobacterium tumefaciens, Geobacillus stearothermophilus, Geobacillus stearothermophilus SD-1, Peptococcus anaerobius, Pseudomonas putida, Pseudomonas sp., Bacillus sp. (in: Bacteria), Bacillus sp. (in: Bacteria) AR9, Bos taurus
Protein: AR9 [Bacillus sp. (in: Bacteria), Bacillus sp. (in: Bacteria) AR9]; bovine [Bos taurus]
Natural substrates and products: 5,6-dihydrothymine + H2O -> ? [Bos taurus, Bacillus sp. (in: Bacteria), Bacillus sp. (in: Bacteria) AR9]; 5,6-dihydrouracil + H2O -> 3-ureidopropionate [Bos taurus, Geobacillus stearothermophilus, Pseudomonas putida, Bacillus sp. (in: Bacteria), Agrobacterium tumefaciens, Peptococcus anaerobius, Geobacillus stearothermophilus SD-1, Bacillus sp. (in: Bacteria) AR9]; hydantoin + H2O -> N-carbamoyl glycine [Bos taurus, Geobacillus stearothermophilus, Pseudomonas sp., Pseudomonas putida, Bacillus sp. (in: Bacteria), Agrobacterium tumefaciens, Agrobacterium sp., Peptococcus anaerobius, Geobacillus stearothermophilus SD-1]
Substrates and products: 5,6-dihydrouracil + H2O -> 3-ureidopropionate [Agrobacterium sp.]; DL-5-(2-methylthioethyl)-hydantoin + H2O -> N-carbamoyl-D-methionine [Pseudomonas putida, Bacillus sp. (in: Bacteria), Agrobacterium tumefaciens, Agrobacterium sp.]; DL-5-(p-hydroxyphenyl)hydantoin + H2O -> N-carbamoyl-p-hydroxyphenylglycine [Geobacillus stearothermophilus, Bacillus sp. (in: Bacteria), Agrobacterium sp., Geobacillus stearothermophilus SD-1]; DL-5-isobutyl-hydantoin + H2O -> ? [Bos taurus, Bacillus sp. (in: Bacteria), Agrobacterium tumefaciens, Agrobacterium sp., Bacillus sp. (in: Bacteria) AR9]; DL-5-methylhydantoin -> ? [Bacillus sp. (in: Bacteria), Agrobacterium tumefaciens]; hydantoin + H2O -> hydantoic acid [Bos taurus, Geobacillus stearothermophilus, Bacillus sp. (in: Bacteria), Peptococcus anaerobius, Geobacillus stearothermophilus SD-1, Bacillus sp. (in: Bacteria) AR9]; DL-hydroxymethylhydantoin and 5,5-disubstituted hydantoin derivatives are no substrates [Bacillus sp. (in: Bacteria), Bacillus sp. (in: Bacteria) AR9]
Metals and ions: Co2+ [Bos taurus, Geobacillus stearothermophilus]; Co2+ (enhances activity by more than 60%) [Bacillus sp. (in: Bacteria)]; Fe2+ [Pseudomonas putida]; Mg2+ [Bos taurus, Bacillus sp. (in: Bacteria)]; Mn2+ [Bos taurus, Geobacillus stearothermophilus, Bacillus sp. (in: Bacteria)]; Ni2+ [Bacillus sp. (in: Bacteria), Agrobacterium sp.]; Zn2+ [Bos taurus]
pH optimum: 7-8 [Geobacillus stearothermophilus, Pseudomonas sp.]; 9.5 [Geobacillus stearothermophilus, Bacillus sp. (in: Bacteria)]
Temperature optimum: 50-55 °C [Pseudomonas sp.]; 65 °C [Geobacillus stearothermophilus, Bacillus sp. (in: Bacteria)]; 70 °C [Geobacillus stearothermophilus, Agrobacterium tumefaciens, Agrobacterium sp.]
Thermal stability: 45 °C (stable up to) [Pseudomonas sp.]; 60 °C [Geobacillus stearothermophilus]; 60 °C (half-life of 1 h) [Peptococcus anaerobius]; 70 °C (half-life of 80 min, loses only 33% activity in 4 h at 60°C, retains 90% activity in the range 55-70°C, half-life of more than 12 h at 50°C, retains more than 70% activity at 60°C) [Bacillus sp. (in: Bacteria)]; 70 °C (retains 30% of its activity in 30 min) [Agrobacterium sp.]; 80 °C (half-life of 20 min) [Geobacillus stearothermophilus]

Geun-Joong, K.; Hak-Sung, K. C-terminal regions of D-hydantoinases are nonessential for catalysis, but affect the oligomeric structure (1998), Biochem. Biophys. Res. Commun., 243, 96-100.
Organisms: Geobacillus stearothermophilus, Geobacillus stearothermophilus SD-1, Geobacillus thermocatenulatus, Geobacillus thermocatenulatus GH-2, Rattus norvegicus, Homo sapiens, Pseudomonas putida
Protein: strains NS1122A and LU1220 [Geobacillus stearothermophilus]; human [Homo sapiens]; DSM 84, formerly classified as P. fluorescens [Pseudomonas putida]
Natural substrates and products: hydantoin + H2O -> N-carbamoyl glycine [Homo sapiens, Rattus norvegicus, Geobacillus stearothermophilus, Pseudomonas putida, Geobacillus thermocatenulatus, Geobacillus stearothermophilus SD-1, Geobacillus thermocatenulatus GH-2]
Substrates and products: hydantoin + H2O -> hydantoic acid [Geobacillus stearothermophilus, Geobacillus thermocatenulatus, Geobacillus stearothermophilus SD-1, Geobacillus thermocatenulatus GH-2]
Specific activity: 5 µmol/min/mg (mutant BS460) [Geobacillus stearothermophilus]
Source tissue: liver [Rattus norvegicus]
Subunits: dimer [Geobacillus stearothermophilus]
Cloning: cDNA sequences of dihydropyrimidinase determined [Homo sapiens, Rattus norvegicus]; gene cloned and sequenced, identical with B. stearothermophilus NS1122A gene [Geobacillus thermocatenulatus]; strain SD1, D-hydantoinase gene cloned and sequenced [Geobacillus stearothermophilus]
Application: synthesis [Geobacillus stearothermophilus, Geobacillus thermocatenulatus]

Siemann, M.; Alvarado-Marin, A.; Pietzsch, M.; Syldatk, C. A D-specific hydantoin amidohydrolase: properties of the metalloenzyme purified from Arthrobacter crystallopoietes (1999), J. Mol. Catal. , B Enzym., 6, 387-397.
Organisms: Agrobacterium sp., Agrobacterium sp. IP-I 671, Agrobacterium tumefaciens, Geobacillus stearothermophilus, Paenarthrobacter aurescens, Parageobacillus thermoglucosidasius, Pseudomonas putida, Pseudomonas sp., Pseudomonas sp. AJ-11220, Rattus norvegicus, Arthrobacter crystallopoietes, Bacillus sp. (in: Bacteria), Bacillus sp. (in: Bacteria) LU 1220, Homo sapiens, Pseudomonas fluorescens
Protein: DSM 20117 [Arthrobacter crystallopoietes]; LU 1220 [Bacillus sp. (in: Bacteria), Bacillus sp. (in: Bacteria) LU 1220]; human [Homo sapiens]; strain DSM 84 [Pseudomonas fluorescens]
Natural substrates and products: 5,6-dihydrothymine + H2O -> ? [Rattus norvegicus, Pseudomonas putida, Bacillus sp. (in: Bacteria), Arthrobacter crystallopoietes, Bacillus sp. (in: Bacteria) LU 1220]; 5,6-dihydrouracil + H2O -> 3-ureidopropionate [Geobacillus stearothermophilus, Pseudomonas fluorescens, Pseudomonas putida, Bacillus sp. (in: Bacteria), Agrobacterium tumefaciens, Paenarthrobacter aurescens, Arthrobacter crystallopoietes, Parageobacillus thermoglucosidasius, Bacillus sp. (in: Bacteria) LU 1220]; hydantoin + H2O -> N-carbamoyl glycine [Homo sapiens, Rattus norvegicus, Geobacillus stearothermophilus, Pseudomonas fluorescens, Pseudomonas sp., Pseudomonas putida, Bacillus sp. (in: Bacteria), Agrobacterium tumefaciens, Agrobacterium sp., Arthrobacter crystallopoietes, Parageobacillus thermoglucosidasius, Pseudomonas sp. AJ-11220]
Substrates and products: 5,6-dihydrothymine + H2O -> ? [Agrobacterium sp., Agrobacterium sp. IP-I 671]; 5,6-dihydrouracil + H2O -> 3-ureidopropionate [Rattus norvegicus, Agrobacterium sp., Agrobacterium sp. IP-I 671]; D-5-(2-methylthioethyl)hydantoin + H2O -> N-carbamoyl-D-methionine [Geobacillus stearothermophilus, Arthrobacter crystallopoietes]; DL-5-(2-methylthioethyl)-hydantoin + H2O -> N-carbamoyl-D-methionine [Pseudomonas fluorescens, Pseudomonas putida, Bacillus sp. (in: Bacteria), Agrobacterium sp., Paenarthrobacter aurescens, Agrobacterium sp. IP-I 671, Bacillus sp. (in: Bacteria) LU 1220]; DL-5-(2-methylthioethyl)-hydantoin + H2O -> N-carbamoyl-D-methionine (strictly D-selective) [Arthrobacter crystallopoietes]; DL-5-(p-hydroxyphenyl)hydantoin + H2O -> N-carbamoyl-p-hydroxyphenylglycine [Geobacillus stearothermophilus, Pseudomonas putida, Bacillus sp. (in: Bacteria), Agrobacterium sp., Arthrobacter crystallopoietes, Agrobacterium sp. IP-I 671, Bacillus sp. (in: Bacteria) LU 1220]; DL-5-benzylhydantoin + H2O -> ? [Pseudomonas fluorescens, Pseudomonas putida, Agrobacterium sp., Arthrobacter crystallopoietes, Agrobacterium sp. IP-I 671]; DL-5-indolylmethylhydantoin + H2O -> L-tryptophan [Pseudomonas fluorescens, Paenarthrobacter aurescens]; DL-5-indolylmethylhydantoin + H2O -> L-tryptophan (strictly D-selective) [Arthrobacter crystallopoietes]; DL-5-phenylhydantoin + H2O -> N-carbamoyl-D-phenylglycine [Rattus norvegicus, Geobacillus stearothermophilus, Pseudomonas putida, Paenarthrobacter aurescens, Arthrobacter crystallopoietes]; DL-5-thienylmethylhydantoin + H2O -> ? [Arthrobacter crystallopoietes]; hydantoin + H2O -> hydantoic acid [Geobacillus stearothermophilus, Pseudomonas fluorescens, Bacillus sp. (in: Bacteria), Parageobacillus thermoglucosidasius, Bacillus sp. (in: Bacteria) LU 1220]; DL-5-phenylhydantoin is no substrate [Paenarthrobacter aurescens]
Metals and ions: Zn2+ [Rattus norvegicus, Paenarthrobacter aurescens, Arthrobacter crystallopoietes]
Inhibitors (-): 8-Hydroxyquinoline-5-sulfonic acid [Arthrobacter crystallopoietes, Rattus norvegicus]
KM: 7.9 mM for DL-5-phenylhydantoin [Arthrobacter crystallopoietes]; 8 mM for phenylhydantoin [Arthrobacter crystallopoietes]
Specific activity: 100 µmol/min/mg [Arthrobacter crystallopoietes]; 216 µmol/min/mg (DL-5-phenylhydantoin as substrate) [Arthrobacter crystallopoietes]
Subunits: tetramer [Rattus norvegicus, Geobacillus stearothermophilus, Pseudomonas fluorescens, Paenarthrobacter aurescens]; tetramer (4 * 60000, SDS-PAGE) [Arthrobacter crystallopoietes]
Molecular weight: 60000 Da (4 * 60000, SDS-PAGE) [Arthrobacter crystallopoietes]; 247000 Da (calculated according to the repective amount of Zn2+) [Paenarthrobacter aurescens]; 257000 Da (gel filtration) [Arthrobacter crystallopoietes]
pH optimum: 8 [Geobacillus stearothermophilus, Pseudomonas fluorescens, Arthrobacter crystallopoietes]
Temperature range: 4-60 °C [Arthrobacter crystallopoietes]
Thermal stability: 50 °C [Agrobacterium sp.]; 50 °C (50% initial activity remains after 6 h, activity decreases within min by incubating at 60°C) [Arthrobacter crystallopoietes]
Stability: freezing of the enzyme lead to its subsequent inactivation [Arthrobacter crystallopoietes]
Storage: 5°C, phosphate buffer, can be stored under weakly alkaline conditions for at least several weeks, [Arthrobacter crystallopoietes]

Abendroth, J.; Niefind, K.; Chatterjee, S.; Schomburg, D. Crystallization, preliminary X-ray analysis of a native and selenomethionine D-hydantoinase from Thermus sp. (2000), Acta Crystallogr. Sect. D, 56, 1166-1169.
Organisms: Thermus sp.
Crystal structure: crystals belong to orthorhombic space group C222
Cloning: expressed in Escherichia coli B834; expressed in Escherichia coli BL21
Application: synthesis (production of enantiomeric pure nonproteinogenic amino acids, currently under investigation in bioprocess scale for industrial application)

Geun-Joong, K.; Dong-Eun, L.; Hak-Sung, K. Construction and evaluation of a novel bifunctional N-carbamylase-D-hydantoinase fusion enzyme (2000), Appl. Environ. Microbiol., 66, 2133-2138.
Organisms: Agrobacterium sp., Agrobacterium sp. IP-I 671, Escherichia coli, Geobacillus stearothermophilus, Geobacillus stearothermophilus SD-1, Geobacillus thermocatenulatus, Geobacillus thermocatenulatus GH-2, Pseudomonas putida, Agrobacterium tumefaciens, Agrobacterium tumefaciens DSM 30147, Homo sapiens
Protein: and strains DSM 30199, NRRL B-11291 [Agrobacterium tumefaciens, Agrobacterium tumefaciens DSM 30147]; human [Homo sapiens]
Subunits: tetramer (4 * 86000, artificial fusion protein, SDS-PAGE) [Geobacillus stearothermophilus, Geobacillus thermocatenulatus]
Molecular weight: 86000 Da (4 * 86000, artificial fusion protein, SDS-PAGE) [Geobacillus stearothermophilus, Geobacillus thermocatenulatus]; 360000 Da (artificial fusion enzyme, gel filtration) [Geobacillus stearothermophilus, Geobacillus thermocatenulatus]
Purification: artificial fusion enzyme [Geobacillus stearothermophilus, Geobacillus thermocatenulatus]
Application: synthesis (artificial fusion enzyme useful as potential biocatalyst for production of nonnatural amino acids) [Escherichia coli, Geobacillus stearothermophilus, Agrobacterium tumefaciens, Geobacillus thermocatenulatus]

Abendroth, J.; Chatterjee, S.; Schomburg, D. Purification of a D-hydantoinase using a laboratory-scale streamline phenyl column as the initial step (2000), J. Chromatogr., 737, 187-194.
Organisms: Thermus sp.
Metals and ions: Mn2+ (depend on)
Specific activity: 136.8 µmol/min/mg
Subunits: dimer (2 * 50000, SDS-PAGE)
Molecular weight: 50000 Da (2 * 50000, SDS-PAGE); 50680 Da (calculated from sequence); 100000 Da (gel filtration); 113000 Da (native protein, calculated from hydrodynamic radius)
Cloning: expressed in Escherichia coli BL21
Application: synthesis (used technically in combination with carbamoylases for production of D-amino acids and non-proteinogenic L-amino acids)

Agrawal, V.; Sharma, R.; Vohra, R.M.; Kishan, K.V. Crystallization and preliminary X-ray diffraction analysis of a thermostable D-hydantoinase from the mesophilic Bacillus sp. AR9 (2002), Acta Crystallogr. Sect. D, 58, 2175-2176.
Organisms: Bacillus sp. (in: Bacteria), Bacillus sp. (in: Bacteria) AR9
Crystal structure: hanging-drop vapour-diffusion method, crystals belong to the space group P6(4) and have unit-cell parameters a = b = 129.55, c = 102.86 A, alpha = beta = 90°, gamma = 120° [Bacillus sp. (in: Bacteria)]

Huang, C.Y.; Chiang, S.K.; Yang, Y.S.; Sun, Y.J. Crystallization and preliminary X-ray diffraction analysis of thermophilic imidase from pig liver (2003), Acta Crystallogr. Sect. D, D59, 943-945.
Organisms: Sus scrofa
Substrates and products: 5,6-dihydrouracil + H2O -> 3-ureidopropionate
Source tissue: liver
Crystal structure: hanging-drop vapour-diffusion method. Two forms of crystals are grown under quite different crystallization conditions: needle-shaped form A crystals diffract to 2.2 A and belong to the triclinic space group with unit cell parameters a = 96.35 A, b = 96.87 A, c = 154.87 A, alpha = 82.1°, beta = 72.54° and gamma = 77.19°. Form B crystals diffract to 3.0 A and belong to the orthorhombic space group C222(1), with unit cell parameters A = 113.92 A, b = 157.22 A and c = 156.21 A

Abendroth, J.; Niefind, K.; May, O.; Siemann, M.; Syldatk, C.; Schomburg, D. The structure of L-hydantoinase from Arthobacter aurescens leads to an understanding of dihydropyrimidinase substrate and enantio specificity (2002), Biochemistry, 41, 8589-8597.
Organisms: Paenarthrobacter aurescens
Protein: lhyD (P81006)
Metals and ions: Zinc (a binuclear zinc center activates a water molecule for nucleophilic attack on the substrates amide bond)
Subunits: tetramer (each subunit of the tetrameric enzyme consists of an elliptically distorted (alpha/beta)8-barrel domain)
Crystal structure: 2.6 A resolution. Crystals belong to the space group p2(1) with unit cell parameters a = 111.55 A, b = 74.28 A, c = 146.87 A and beta = 106.7 A
Names used: L-Hyd; L-hydantoinase

Cheon, Y.H.; Park, H.S.; Kim, J.H.; Kim, Y.; Kim, H.S. Manipulation of the active site loops of D-hydantoinase, a (beta/alpha)8-barrel protein, for modulation of the substrate specificity (2004), Biochemistry, 43, 7413-7420.
Organisms: Geobacillus stearothermophilus, Geobacillus stearothermophilus SD1
Protein: SD1 [Geobacillus stearothermophilus, Geobacillus stearothermophilus SD1]
Substrates and products: DL-hydroxymethylhydantoin + H2O -> ? [Geobacillus stearothermophilus, Geobacillus stearothermophilus SD1]; DL-hydroxyphenylhydantoin + H2O -> N-carbamoyl-D-hydroxyphenylglycine [Geobacillus stearothermophilus, Geobacillus stearothermophilus SD1]; DL-phenylhydantoin + H2O -> N-carbamoyl-D-phenylglycine [Geobacillus stearothermophilus, Geobacillus stearothermophilus SD1]; hydantoin + H2O -> hydantoic acid [Geobacillus stearothermophilus, Geobacillus stearothermophilus SD1]
KM: 2.2 mM for DL-hydroxyphenylhydantoin (pH 8.0, 37°C, mutant enzyme F159L) [Geobacillus stearothermophilus]; 3.5 mM for DL-hydroxyphenylhydantoin (pH 8.0, 37°C, mutant enzyme F159I) [Geobacillus stearothermophilus]; 3.6 mM for DL-hydroxyphenylhydantoin (pH 8.0, 37°C, mutant enzyme F159V) [Geobacillus stearothermophilus]; 5.4 mM for DL-hydroxyphenylhydantoin (pH 8.0, 37°C, wild-type enzyme) [Geobacillus stearothermophilus]; 7.4 mM for DL-hydroxyphenylhydantoin (pH 8.0, 37°C, mutant enzyme F159A) [Geobacillus stearothermophilus]; 8-9 mM for hydantoin (pH 8.0, 37°C, mutant enzyme F159L) [Geobacillus stearothermophilus]; 13 mM for DL-hydroxyphenylhydantoin (pH 8.0, 37°C, mutant enzyme L65F/F159A) [Geobacillus stearothermophilus]; 24 mM for DL-hydroxyphenylhydantoin (pH 8.0, 37°C, mutant enzyme M63F/L65V) [Geobacillus stearothermophilus]; 27 mM for DL-hydroxyphenylhydantoin (pH 8.0, 37°C, mutant enzyme F159S) [Geobacillus stearothermophilus]; 98 mM for hydantoin (pH 8.0, 37°C, wild-type enzyme) [Geobacillus stearothermophilus]; 160 mM for hydantoin (pH 8.0, 37°C, mutant enzyme F159V) [Geobacillus stearothermophilus]; 190 mM for hydantoin (pH 8.0, 37°C, mutant enzyme F159I) [Geobacillus stearothermophilus]; 260 mM for hydantoin (pH 8.0, 37°C, mutant enzyme M63F/L65V) [Geobacillus stearothermophilus]; 400 mM for hydantoin (pH 8.0, 37°C, mutant enzyme F159S) [Geobacillus stearothermophilus]; 450 mM for hydantoin (pH 8.0, 37°C, mutant enzyme F159A) [Geobacillus stearothermophilus]; 470 mM for hydantoin (pH 8.0, 37°C, mutant enzyme L65F/F159A) [Geobacillus stearothermophilus]
kcat: 11 s-1 for DL-hydroxyphenylhydantoin (pH 8.0, 37°C, mutant enzyme F159L) [Geobacillus stearothermophilus]; 18 s-1 for DL-hydroxyphenylhydantoin (pH 8.0, 37°C, wild-type enzyme) [Geobacillus stearothermophilus]; 21 s-1 for hydantoin (pH 8.0, 37°C, mutant enzyme F159S) [Geobacillus stearothermophilus]; 42 s-1 for hydantoin (pH 8.0, 37°C, mutant enzyme M63F/L65V) [Geobacillus stearothermophilus]; 45 s-1 for hydantoin (pH 8.0, 37°C, mutant enzyme F159A) [Geobacillus stearothermophilus]; 46 s-1 for DL-hydroxyphenylhydantoin (pH 8.0, 37°C, mutant enzyme F159I) [Geobacillus stearothermophilus]; 48 s-1 for hydantoin (pH 8.0, 37°C, mutant enzyme L65F/F159A) [Geobacillus stearothermophilus]; 50 s-1 for DL-hydroxyphenylhydantoin (pH 8.0, 37°C, mutant enzyme F159V) [Geobacillus stearothermophilus]; 97 s-1 for hydantoin (pH 8.0, 37°C, mutant enzyme F159V) [Geobacillus stearothermophilus]; 110 s-1 for DL-hydroxyphenylhydantoin (pH 8.0, 37°C, mutant enzyme F159A) [Geobacillus stearothermophilus]; 180 s-1 for DL-hydroxyphenylhydantoin (pH 8.0, 37°C, mutant enzyme M63F/L65V) [Geobacillus stearothermophilus]; 200 s-1 for DL-hydroxyphenylhydantoin (pH 8.0, 37°C, mutant enzyme L65F/F159A) [Geobacillus stearothermophilus]; 270 s-1 for hydantoin (pH 8.0, 37°C, mutant enzyme F159I) [Geobacillus stearothermophilus]; 280 s-1 for hydantoin (pH 8.0, 37°C, mutant enzyme F159L) [Geobacillus stearothermophilus]; 280 s-1 for DL-hydroxyphenylhydantoin (pH 8.0, 37°C, mutant enzyme F159S) [Geobacillus stearothermophilus]; 440 s-1 for hydantoin (pH 8.0, 37°C, wild-type enzyme) [Geobacillus stearothermophilus]
Variants: F159A (turnover number for hydantoin is 10% of that of the wild-type enzyme, Km-value for hydantoin is 4.6fold higher than that of the wild-type enzyme, turnover-number for DL-hydroxyphenylhydantoin is 6.1fold higher than that of the wild-type enzyme, Km-value for DL-hydroxyphenylhydantoin is 1.4fold higher than that of the wild-type enzyme. Specificity of the mutant enzyme towards aromatic substrate hydroxyphenylhydantoin is enhanced by 200fold compared with that of the wild-type enzyme) [Geobacillus stearothermophilus]; F159I (turnover number for hydantoin is 61% of that of the wild-type enzyme, Km-value for hydantoin is 1.9fold higher than that of the wild-type enzyme, turnover-number for DL-hydroxyphenylhydantoin is 2.6fold higher than that of the wild-type enzyme, Km-value for DL-hydroxyphenylhydantoin is 1.5fold lower than that of the wild-type enzyme) [Geobacillus stearothermophilus]; F159L (turnover number for hydantoin 64% of the turnover number of the wild-type enzyme, Km-value for hydantoin is 90% of the value of the wild-type enzyme, turnover-number for DL-hydroxyphenylhydantoin is 61% of that of the wild-type enzyme, Km-value for DL-hydroxyphenylhydantoin is 2.5fold lower than that of the wild-type enzyme) [Geobacillus stearothermophilus]; F159S (turnover number for hydantoin is 4.7% of that of the wild-type enzyme, Km-value for hydantoin is 4fold higher than that of the wild-type enzyme, turnover-number for DL-hydroxyphenylhydantoin is 15.5fold higher than that of the wild-type enzyme, Km-value for DL-hydroxyphenylhydantoin is 5fold higher than that of the wild-type enzyme) [Geobacillus stearothermophilus]; F159V (turnover number for hydantoin is 22% of that of the wild-type enzyme, Km-value for hydantoin is 1.6fold higher than that of the wild-type enzyme, turnover-number for DL-hydroxyphenylhydantoin is 2.8fold higher than that of the wild-type enzyme, Km-value for DL-hydroxyphenylhydantoin is 1.5fold lower than that of the wild-type enzyme) [Geobacillus stearothermophilus]; L65F/F159A F159A (turnover number for hydantoin is 10.9% of that of the wild-type enzyme, Km-value for hydantoin is 4.8fold higher than that of the wild-type enzyme, turnover-number for DL-hydroxyphenylhydantoin is 11fold higher than that of the wild-type enzyme, Km-value for DL-hydroxyphenylhydantoin is 2.4fold higher than that of the wild-type enzyme. Specificity of the mutant enzyme towards aromatic substrate hydroxyphenylhydantoin is enhanced by 200fold compared with that of the wild-type enzyme) [Geobacillus stearothermophilus]; M63F/L65V F159A (turnover number for hydantoin is 9.5% of that of the wild-type enzyme, Km-value for hydantoin is 2.6fold higher than that of the wild-type enzyme, turnover-number for DL-hydroxyphenylhydantoin is 10fold higher than that of the wild-type enzyme, Km-value for DL-hydroxyphenylhydantoin is 4.4fold higher than that of the wild-type enzyme. Specificity of the mutant enzyme towards aromatic substrate hydroxyphenylhydantoin is enhanced by 200fold compared with that of the wild-type enzyme) [Geobacillus stearothermophilus]
Names used: D-hydantoinase [Geobacillus stearothermophilus]

Clemente-Jimenez, J.M.; Martinez-Rogriguez, S.; Mingorance-Cazorla, L.; de la Escalera-Hueso, S.; las Heras-Vazquez, F.J.; Rodriguez-Vico, F. Catalytic analysis of a recombinant D-hydantoinase from Agrobacterium tumefaciens (2003), Biotechnol. Lett., 25, 1067-1073.
Organisms: Agrobacterium tumefaciens, Agrobacterium tumefaciens BQL9
Protein: BQL9 [Agrobacterium tumefaciens, Agrobacterium tumefaciens BQL9]
Substrates and products: dihydrouracil + H2O -> ureidopropionate [Agrobacterium tumefaciens, Agrobacterium tumefaciens BQL9]; DL-hydroxyphenylhydantoin + H2O -> N-carbamoyl-D-hydroxyphenylglycine [Agrobacterium tumefaciens, Agrobacterium tumefaciens BQL9]; DL-isoproylhydantoin + H2O -> N-carbamoyl-D-valine [Agrobacterium tumefaciens, Agrobacterium tumefaciens BQL9]; hydantoin + H2O -> hydantoic acid [Agrobacterium tumefaciens, Agrobacterium tumefaciens BQL9]
Metals and ions: Mn2+ (stimulates) [Agrobacterium tumefaciens]; Ni2+ (stimulates) [Agrobacterium tumefaciens]
Inhibitors (-): EDTA (70 mM) [Agrobacterium tumefaciens]; Hg2+ [Agrobacterium tumefaciens]
KM: 0.074 mM for DL-hydroxyphenylhydantoin [Agrobacterium tumefaciens]
pH optimum: 8.7-9.7 (reaction with dihydrouracil) [Agrobacterium tumefaciens]
pH range: 8-9.7 (pH 8.0: about 55% of maximal activity, pH 9.7: about 90% of maximal activity) [Agrobacterium tumefaciens]
Temperature optimum: 30 °C [Agrobacterium tumefaciens]
Thermal stability: 30 °C (30 min, about 75% of the activity that is retained after treatment for 30 min at 4°C) [Agrobacterium tumefaciens]; 40 °C (30 min, about 65% of the activity that is retained after treatment for 30 min at 4°C) [Agrobacterium tumefaciens]; 50 °C (30 min, about 45% of the activity that is retained after treatment for 30 min at 4°C) [Agrobacterium tumefaciens]; 60 °C (30 min, about 35% of the activity that is retained after treatmet for 30 min at 4°C) [Agrobacterium tumefaciens]; 70 °C (30 min, about 20% of the activity that is retained after treatment for 30 min at 4°C) [Agrobacterium tumefaciens]; 80 °C (30 min, about 15% of the activity that is retained after treatment for 30 min at 4°C) [Agrobacterium tumefaciens]